6-phenylhexyl isothiocyanate
Rattus norvegicus, Comparative Toxicogenomics Database, MeSH C073279

Effects on cell and tissue processes:
- 6-phenylhexyl isothiocyanate inhibits the reaction [4-(N-methyl-N-nitrosamino)-1-(3-pyridyl)-1-butanone results in increased DNA methylation], in Lung (PMID 1893372)
- 6-phenylhexyl isothiocyanate inhibits the reaction [4-(N-methyl-N-nitrosamino)-1-(3-pyridyl)-1-butanone results in increased DNA methylation], in Nose (PMID 1893372)
